Pathway: oxidative phosphorylation
Organism: Bos taurus (Bovine)

Class: Energy metabolism

Member: Cytochrome c oxidase subunit 4 isoform 1, mitochondrial, gene COX4I1, UniProt P00423
  Location: Mitochondrion inner membrane; Single-pass membrane protein
  Function: Component of the cytochrome c oxidase, the last enzyme in the mitochondrial electron transport chain which drives oxidative phosphorylation. The respiratory chain contains 3 multisubunit complexes succinate dehydrogenase (complex II, CII), ubiquinol-cytochrome c oxidoreductase (cytochrome b-c1 complex, complex III, CIII) and cytochrome c oxidase (complex IV, CIV), that cooperate to transfer electrons derived from NADH and succinate to molecular oxygen, creating an electrochemical gradient over the inner membrane that drives transmembrane transport and the ATP synthase. Cytochrome c oxidase is the component of the respiratory chain that catalyzes the reduction of oxygen to water. Electrons originating from reduced cytochrome c in the intermembrane space (IMS) are transferred via the dinuclear copper A center (CU(A)) of subunit 2 and heme A of subunit 1 to the active site in subunit 1, a binuclear center (BNC) formed by heme A3 and copper B (CU(B)). The BNC reduces molecular oxygen to 2 water molecules using 4 electrons from cytochrome c in the IMS and 4 protons from the mitochondrial matrix.
  Evidence for the pathway: by similarity
Member: Cytochrome c oxidase subunit 5A, mitochondrial, gene COX5A, UniProt P00426
  Location: Mitochondrion inner membrane; Peripheral membrane protein; Matrix side
  Function: Component of the cytochrome c oxidase, the last enzyme in the mitochondrial electron transport chain which drives oxidative phosphorylation. The respiratory chain contains 3 multisubunit complexes succinate dehydrogenase (complex II, CII), ubiquinol-cytochrome c oxidoreductase (cytochrome b-c1 complex, complex III, CIII) and cytochrome c oxidase (complex IV, CIV), that cooperate to transfer electrons derived from NADH and succinate to molecular oxygen, creating an electrochemical gradient over the inner membrane that drives transmembrane transport and the ATP synthase. Cytochrome c oxidase is the component of the respiratory chain that catalyzes the reduction of oxygen to water. Electrons originating from reduced cytochrome c in the intermembrane space (IMS) are transferred via the dinuclear copper A center (CU(A)) of subunit 2 and heme A of subunit 1 to the active site in subunit 1, a binuclear center (BNC) formed by heme A3 and copper B (CU(B)). The BNC reduces molecular oxygen to 2 water molecules using 4 electrons from cytochrome c in the IMS and 4 protons from the mitochondrial matrix.
  Evidence for the pathway: by similarity
Member: Cytochrome c oxidase subunit 5B, mitochondrial, gene COX5B, UniProt P00428
  Location: Mitochondrion inner membrane; Peripheral membrane protein; Matrix side
  Function: Component of the cytochrome c oxidase, the last enzyme in the mitochondrial electron transport chain which drives oxidative phosphorylation. The respiratory chain contains 3 multisubunit complexes succinate dehydrogenase (complex II, CII), ubiquinol-cytochrome c oxidoreductase (cytochrome b-c1 complex, complex III, CIII) and cytochrome c oxidase (complex IV, CIV), that cooperate to transfer electrons derived from NADH and succinate to molecular oxygen, creating an electrochemical gradient over the inner membrane that drives transmembrane transport and the ATP synthase. Cytochrome c oxidase is the component of the respiratory chain that catalyzes the reduction of oxygen to water. Electrons originating from reduced cytochrome c in the intermembrane space (IMS) are transferred via the dinuclear copper A center (CU(A)) of subunit 2 and heme A of subunit 1 to the active site in subunit 1, a binuclear center (BNC) formed by heme A3 and copper B (CU(B)). The BNC reduces molecular oxygen to 2 water molecules using 4 electrons from cytochrome c in the IMS and 4 protons from the mitochondrial matrix.
  Evidence for the pathway: by similarity
Member: Cytochrome c oxidase subunit 6A1, mitochondrial, gene COX6A1, UniProt P13182
  Location: Mitochondrion inner membrane; Single-pass membrane protein
  Function: Component of the cytochrome c oxidase, the last enzyme in the mitochondrial electron transport chain which drives oxidative phosphorylation. The respiratory chain contains 3 multisubunit complexes succinate dehydrogenase (complex II, CII), ubiquinol-cytochrome c oxidoreductase (cytochrome b-c1 complex, complex III, CIII) and cytochrome c oxidase (complex IV, CIV), that cooperate to transfer electrons derived from NADH and succinate to molecular oxygen, creating an electrochemical gradient over the inner membrane that drives transmembrane transport and the ATP synthase. Cytochrome c oxidase is the component of the respiratory chain that catalyzes the reduction of oxygen to water. Electrons originating from reduced cytochrome c in the intermembrane space (IMS) are transferred via the dinuclear copper A center (CU(A)) of subunit 2 and heme A of subunit 1 to the active site in subunit 1, a binuclear center (BNC) formed by heme A3 and copper B (CU(B)). The BNC reduces molecular oxygen to 2 water molecules unsing 4 electrons from cytochrome c in the IMS and 4 protons from the mitochondrial matrix.
  Evidence for the pathway: by similarity
Member: Cytochrome c oxidase subunit 6A2, mitochondrial, gene COX6A2, UniProt P07471
  Location: Mitochondrion inner membrane; Single-pass membrane protein
  Function: Component of the cytochrome c oxidase, the last enzyme in the mitochondrial electron transport chain which drives oxidative phosphorylation. The respiratory chain contains 3 multisubunit complexes succinate dehydrogenase (complex II, CII), ubiquinol-cytochrome c oxidoreductase (cytochrome b-c1 complex, complex III, CIII) and cytochrome c oxidase (complex IV, CIV), that cooperate to transfer electrons derived from NADH and succinate to molecular oxygen, creating an electrochemical gradient over the inner membrane that drives transmembrane transport and the ATP synthase. Cytochrome c oxidase is the component of the respiratory chain that catalyzes the reduction of oxygen to water. Electrons originating from reduced cytochrome c in the intermembrane space (IMS) are transferred via the dinuclear copper A center (CU(A)) of subunit 2 and heme A of subunit 1 to the active site in subunit 1, a binuclear center (BNC) formed by heme A3 and copper B (CU(B)). The BNC reduces molecular oxygen to 2 water molecules unsing 4 electrons from cytochrome c in the IMS and 4 protons from the mitochondrial matrix. Plays a role in the assembly and stabilization of complex IV (By similarity).
  Evidence for the pathway: by similarity
Member: Cytochrome c oxidase subunit 6B1, gene COX6B1, UniProt P00429
  Location: Mitochondrion inner membrane; Peripheral membrane protein; Intermembrane side
  Function: Component of the cytochrome c oxidase, the last enzyme in the mitochondrial electron transport chain which drives oxidative phosphorylation. The respiratory chain contains 3 multisubunit complexes succinate dehydrogenase (complex II, CII), ubiquinol-cytochrome c oxidoreductase (cytochrome b-c1 complex, complex III, CIII) and cytochrome c oxidase (complex IV, CIV), that cooperate to transfer electrons derived from NADH and succinate to molecular oxygen, creating an electrochemical gradient over the inner membrane that drives transmembrane transport and the ATP synthase. Cytochrome c oxidase is the component of the respiratory chain that catalyzes the reduction of oxygen to water. Electrons originating from reduced cytochrome c in the intermembrane space (IMS) are transferred via the dinuclear copper A center (CU(A)) of subunit 2 and heme A of subunit 1 to the active site in subunit 1, a binuclear center (BNC) formed by heme A3 and copper B (CU(B)). The BNC reduces molecular oxygen to 2 water molecules using 4 electrons from cytochrome c in the IMS and 4 protons from the mitochondrial matrix.
  Evidence for the pathway: by similarity
Member: Cytochrome c oxidase subunit 6B2, gene COX6B2, UniProt Q6YFP9
  Location: Mitochondrion inner membrane; Peripheral membrane protein; Intermembrane side
  Function: Component of the cytochrome c oxidase, the last enzyme in the mitochondrial electron transport chain which drives oxidative phosphorylation. The respiratory chain contains 3 multisubunit complexes succinate dehydrogenase (complex II, CII), ubiquinol-cytochrome c oxidoreductase (cytochrome b-c1 complex, complex III, CIII) and cytochrome c oxidase (complex IV, CIV), that cooperate to transfer electrons derived from NADH and succinate to molecular oxygen, creating an electrochemical gradient over the inner membrane that drives transmembrane transport and the ATP synthase. Cytochrome c oxidase is the component of the respiratory chain that catalyzes the reduction of oxygen to water. Electrons originating from reduced cytochrome c in the intermembrane space (IMS) are transferred via the dinuclear copper A center (CU(A)) of subunit 2 and heme A of subunit 1 to the active site in subunit 1, a binuclear center (BNC) formed by heme A3 and copper B (CU(B)). The BNC reduces molecular oxygen to 2 water molecules using 4 electrons from cytochrome c in the IMS and 4 protons from the mitochondrial matrix.
  Evidence for the pathway: by similarity
Member: Cytochrome c oxidase subunit 6C, gene COX6C, UniProt P04038
  Location: Mitochondrion inner membrane; Single-pass membrane protein
  Function: Component of the cytochrome c oxidase, the last enzyme in the mitochondrial electron transport chain which drives oxidative phosphorylation. The respiratory chain contains 3 multisubunit complexes succinate dehydrogenase (complex II, CII), ubiquinol-cytochrome c oxidoreductase (cytochrome b-c1 complex, complex III, CIII) and cytochrome c oxidase (complex IV, CIV), that cooperate to transfer electrons derived from NADH and succinate to molecular oxygen, creating an electrochemical gradient over the inner membrane that drives transmembrane transport and the ATP synthase. Cytochrome c oxidase is the component of the respiratory chain that catalyzes the reduction of oxygen to water. Electrons originating from reduced cytochrome c in the intermembrane space (IMS) are transferred via the dinuclear copper A center (CU(A)) of subunit 2 and heme A of subunit 1 to the active site in subunit 1, a binuclear center (BNC) formed by heme A3 and copper B (CU(B)). The BNC reduces molecular oxygen to 2 water molecules using 4 electrons from cytochrome c in the IMS and 4 protons from the mitochondrial matrix.
  Evidence for the pathway: curator inference (PMID:27605664)
Member: Cytochrome c oxidase subunit 7A1, mitochondrial, gene COX7A1, UniProt P07470
  Location: Mitochondrion inner membrane; Single-pass membrane protein
  Function: Component of the mitochondrial respiratory complex IV (CIV, also named cytochrome c oxidase complex), the last enzyme in the mitochondrial electron transport chain which drives oxidative phosphorylation (PubMed:10089392, PubMed:10771420, PubMed:20385840, PubMed:27605664, PubMed:27830641, PubMed:31533957, PubMed:8638158). The CIV complex is the component of the respiratory chain that catalyzes the reduction of oxygen to water (By similarity). Acts as an assembly factor that specifically drives the homodimerization of CIV complexes, mediating the formation of mitochondrial respiratory supercomplexes (respirasomes) containing two CIV: supercomplxes with two molecules of CIV show improved activity (By similarity). Despite being highly expressed in brown adipose tissue, not required for thermogenesis (By similarity).
  Evidence for the pathway: by similarity
Member: Cytochrome c oxidase subunit 7A2, mitochondrial, gene COX7A2, UniProt P13184
  Location: Mitochondrion inner membrane; Single-pass membrane protein
  Function: Component of the cytochrome c oxidase, the last enzyme in the mitochondrial electron transport chain which drives oxidative phosphorylation. The respiratory chain contains 3 multisubunit complexes succinate dehydrogenase (complex II, CII), ubiquinol-cytochrome c oxidoreductase (cytochrome b-c1 complex, complex III, CIII) and cytochrome c oxidase (complex IV, CIV), that cooperate to transfer electrons derived from NADH and succinate to molecular oxygen, creating an electrochemical gradient over the inner membrane that drives transmembrane transport and the ATP synthase. Cytochrome c oxidase is the component of the respiratory chain that catalyzes the reduction of oxygen to water. Electrons originating from reduced cytochrome c in the intermembrane space (IMS) are transferred via the dinuclear copper A center (CU(A)) of subunit 2 and heme A of subunit 1 to the active site in subunit 1, a binuclear center (BNC) formed by heme A3 and copper B (CU(B)). The BNC reduces molecular oxygen to 2 water molecules using 4 electrons from cytochrome c in the IMS and 4 protons from the mitochondrial matrix.
  Evidence for the pathway: by similarity
Member: Cytochrome c oxidase subunit 7B, mitochondrial, gene COX7B, UniProt P13183
  Location: Mitochondrion inner membrane; Single-pass membrane protein
  Function: Component of the cytochrome c oxidase, the last enzyme in the mitochondrial electron transport chain which drives oxidative phosphorylation. The respiratory chain contains 3 multisubunit complexes succinate dehydrogenase (complex II, CII), ubiquinol-cytochrome c oxidoreductase (cytochrome b-c1 complex, complex III, CIII) and cytochrome c oxidase (complex IV, CIV), that cooperate to transfer electrons derived from NADH and succinate to molecular oxygen, creating an electrochemical gradient over the inner membrane that drives transmembrane transport and the ATP synthase. Cytochrome c oxidase is the component of the respiratory chain that catalyzes the reduction of oxygen to water. Electrons originating from reduced cytochrome c in the intermembrane space (IMS) are transferred via the dinuclear copper A center (CU(A)) of subunit 2 and heme A of subunit 1 to the active site in subunit 1, a binuclear center (BNC) formed by heme A3 and copper B (CU(B)). The BNC reduces molecular oxygen to 2 water molecules using 4 electrons from cytochrome c in the IMS and 4 protons from the mitochondrial matrix (PubMed:27605664). Plays a role in proper central nervous system (CNS) development in vertebrates (By similarity).
  Evidence for the pathway: curator inference (PMID:27605664)
Member: Cytochrome c oxidase subunit 7C, mitochondrial, gene COX7C, UniProt P00430
  Location: Mitochondrion inner membrane; Single-pass membrane protein
  Function: Component of the cytochrome c oxidase, the last enzyme in the mitochondrial electron transport chain which drives oxidative phosphorylation. The respiratory chain contains 3 multisubunit complexes succinate dehydrogenase (complex II, CII), ubiquinol-cytochrome c oxidoreductase (cytochrome b-c1 complex, complex III, CIII) and cytochrome c oxidase (complex IV, CIV), that cooperate to transfer electrons derived from NADH and succinate to molecular oxygen, creating an electrochemical gradient over the inner membrane that drives transmembrane transport and the ATP synthase. Cytochrome c oxidase is the component of the respiratory chain that catalyzes the reduction of oxygen to water. Electrons originating from reduced cytochrome c in the intermembrane space (IMS) are transferred via the dinuclear copper A center (CU(A)) of subunit 2 and heme A of subunit 1 to the active site in subunit 1, a binuclear center (BNC) formed by heme A3 and copper B (CU(B)). The BNC reduces molecular oxygen to 2 water molecules using 4 electrons from cytochrome c in the IMS and 4 protons from the mitochondrial matrix.
  Evidence for the pathway: by similarity
Member: Cytochrome c oxidase subunit 8A, mitochondrial, gene COX8A, UniProt P14622
  Location: Mitochondrion inner membrane; Single-pass membrane protein
  Function: Component of the cytochrome c oxidase, the last enzyme in the mitochondrial electron transport chain which drives oxidative phosphorylation. The respiratory chain contains 3 multisubunit complexes succinate dehydrogenase (complex II, CII), ubiquinol-cytochrome c oxidoreductase (cytochrome b-c1 complex, complex III, CIII) and cytochrome c oxidase (complex IV, CIV), that cooperate to transfer electrons derived from NADH and succinate to molecular oxygen, creating an electrochemical gradient over the inner membrane that drives transmembrane transport and the ATP synthase. Cytochrome c oxidase is the component of the respiratory chain that catalyzes the reduction of oxygen to water. Electrons originating from reduced cytochrome c in the intermembrane space (IMS) are transferred via the dinuclear copper A center (CU(A)) of subunit 2 and heme A of subunit 1 to the active site in subunit 1, a binuclear center (BNC) formed by heme A3 and copper B (CU(B)). The BNC reduces molecular oxygen to 2 water molecules using 4 electrons from cytochrome c in the IMS and 4 protons from the mitochondrial matrix.
  Evidence for the pathway: by similarity
Member: Cytochrome c oxidase subunit 8B, mitochondrial, gene COX8B, UniProt P10175
  Location: Mitochondrion inner membrane; Single-pass membrane protein
  Function: Component of the cytochrome c oxidase, the last enzyme in the mitochondrial electron transport chain which drives oxidative phosphorylation. The respiratory chain contains 3 multisubunit complexes succinate dehydrogenase (complex II, CII), ubiquinol-cytochrome c oxidoreductase (cytochrome b-c1 complex, complex III, CIII) and cytochrome c oxidase (complex IV, CIV), that cooperate to transfer electrons derived from NADH and succinate to molecular oxygen, creating an electrochemical gradient over the inner membrane that drives transmembrane transport and the ATP synthase. Cytochrome c oxidase is the component of the respiratory chain that catalyzes the reduction of oxygen to water. Electrons originating from reduced cytochrome c in the intermembrane space (IMS) are transferred via the dinuclear copper A center (CU(A)) of subunit 2 and heme A of subunit 1 to the active site in subunit 1, a binuclear center (BNC) formed by heme A3 and copper B (CU(B)). The BNC reduces molecular oxygen to 2 water molecules using 4 electrons from cytochrome c in the IMS and 4 protons from the mitochondrial matrix.
  Evidence for the pathway: curator inference (PMID:27605664)
Member: Cytochrome c oxidase subunit 1, gene MT-CO1, UniProt P00396, EC 7.1.1.9
  4 Fe(II)-[cytochrome c] + O2 + 8 H(+)(in) => 4 Fe(III)-[cytochrome c] + 2 H2O + 4 H(+)(out) [RHEA:11436]
  Cofactors: heme, Cu cation
  Location: Mitochondrion inner membrane; Multi-pass membrane protein
  Evidence for the pathway: by similarity
